C1d-C5a:C3b-*:C1a+C1b+O1a-C1a+C1b+O5a
KEGG reaction class RC02495 (atom-type changes at the reaction centre, the different atoms and the matched atoms)

## Substrate-product pairs
- Methyl ethyl ketone / (2R)-2-Hydroxy-2-methylbutanenitrile

## Reactions
- (2R)-2-Hydroxy-2-methylbutanenitrile <=> Methyl ethyl ketone + Hydrogen cyanide (R09358)

## Orthologs
- aliphatic (R)-hydroxynitrile lyase [EC:4.1.2.46] (K14577)
